EC 1.13.11.1: catechol 1,2-dioxygenase (BRENDA) (part 1 of 7)
Synonyms: (chloro-)catechol 1,2-dioxygenase, 1,2 CTD, 1,2-CTD, 1,2-pyrocatechase, 3-chlorocatechol 1,2-dioxygenase, BC-C23O, C1,2-DO, C1,2O, C12, C12D, C12O, cat12, CatA, catechase, catechol 1,2 dioxygenase, catechol 1,2-dioxygenase, catechol 1,2-dioxygenase type I, catechol 1,2-dioxygenase type II, catechol 1,2-oxygenase, catechol dioxygenase, catechol oxygenase, catechol-oxygen 1,2-oxidoreductase, catechol:oxygen 1,2-oxidoreductase, CD I, CD II, CD-I, CD-II, CD-III-1, CD-III-2, CDI1, CDI2, extradiol dioxygenase MhpB, IsoB, putative catechol 2,3-dioxygenase, pyrocatechase, pyrocatechol 1,2-dioxygenase, TfdC
BRENDA pathways: 3-chlorocatechol degradation; phenol degradation
KEGG pathways: Benzoate degradation; Chlorocyclohexane and chlorobenzene degradation; Microbial metabolism in diverse environments
MetaCyc pathways: 2,2'-dihydroxybiphenyl degradation; 2,4,5-trichlorophenoxyacetate degradation; 3,5-dichlorocatechol degradation; 3-chlorocatechol degradation I (ortho); 3-chlorocatechol degradation II (ortho); 4-aminophenol degradation; 4-chlorocatechol degradation; 4-methylcatechol degradation (ortho cleavage); 4-nitrophenol degradation II; catechol degradation to beta-ketoadipate; chlorosalicylate degradation; gamma-resorcylate degradation I; gamma-resorcylate degradation II; resorcinol degradation

Protein:
- Aspergillus niger, Acinetobacter calcoaceticus, Acinetobacter calcoaceticus ADP-96, Pseudomonas sp., Pseudomonas sp. B 13, Brevibacterium fuscum, Acinetobacter radioresistens, Rhodococcus rhodnii, Rhodococcus rhodnii 135, Rhodococcus rhodochrous, Rhodococcus rhodochrous 89, Pseudomonas putida, Rhodococcus pyridinivorans, Rhodococcus pyridinivorans PA, Arthrobacter sp., Rhodococcus sp., Candida tropicalis, Fusarium sp., Fusarium sp. BI, Candida albicans, Candida albicans TL3, Arthrobacter citreus, Rhodococcus rhodochrous N75, Plesiomonas sp., Pseudomonas aeruginosa, Pseudomonas aeruginosa RW41, Geobacillus sp., Geobacillus sp. G27, Acinetobacter radioresistens S13, Escherichia coli, Sphingobium xenophagum, Sphingobium xenophagum QYY, Mycolicibacterium fortuitum, Stenotrophomonas maltophilia, Stenotrophomonas maltophilia KB2, Rhodococcus ruber, Rhodococcus ruber OA1, Pseudomonas mendocina, Pseudomonas mendocina EGD-AQ5, Rhodococcus opacus, Rhodococcus opacus 1CP, Candida tropicalis JH8, Acinetobacter sp. Y64, Paracoccus sp. MKU1-A [Ninnekar 1981, Patel 1976, Dorn 1978, Ngai 1990, Neidle 1986, Nakagawa 1963, Briganti 1997, Solyanikova 1999, Briganti 2000, Earhart 1994, Haroune 2002, Yoshikawa 1993, Matsumura 2004, Ahuatzi-Chacon 2004, Dodge 2005, Tsai 2007, Earhart 2005, Karigar 2006, Cha 2006, Liao 2006, Tancsics 2008, Cao 2008, Blasco 2008, Giedraityte 2009, Di Nardo 2009]
- further papers [Brivio 2009, Gou 2009, Caglio 2013, Silva 2013, Guzik 2013b, Wang 2017, Ghosh 2017, Subbotina 2016, Long 2016, Lin 2015, Aravind 2021]
- AN-13; Rhodococcus erythropolis, Rhodococcus erythropolis AN-13 [Aoki 1984a, Matsumura 2004]
- ANA-18; Frateuria sp., Frateuria sp. ANA-18 [Aoki 1984b, Matsumura 2004]
- ATCC 11250; Pseudomonas fluorescens [Hayaishi 1963, Hayaishi 1957]
- ATCC 13032; Corynebacterium glutamicum [Shen 2004]
- ATCC 20184; Candida maltosa [Gomi 1988]
- ATCC 23974; Pseudomonas putida [Walsh 1983, Pascal 1986]
- BA-5-17; Arthrobacter sp., Arthrobacter sp. BA-5-17 [Murakami 1998, Matsumura 2004]
- Ba-0323; Ralstonia sp., Ralstonia sp. Ba-0323 [Wang 2001]
- C-1; Pseudomonas putida, Pseudomonas putida C-1 [Nakai 1979, Kojima 1967, Nakai 1980, Ridder 1998]
- HP 15; Candida tropicalis, Candida tropicalis HP 15 [Krug 1986]
- IST8; Pseudomonas fluorescens, Pseudomonas fluorescens IST8 [Saxena 2005]
- KT 2440; Pseudomonas putida, Pseudomonas putida KT 2440 [Kim 2006]
- NCIB 1053; Nocardia sp. [Smith 1990]
- NCIMB 13259; Rhodococcus rhodochrous, Rhodococcus rhodochrous NCIMB 13259 [Strachan 1998]
- Ralstonia eutropha CH34; Cupriavidus necator [Sauret-Ignazi 1996]
- TA1; Rhizobium leguminosarum, Rhizobium leguminosarum TA1 [Chen 1985]
- TKU002; Pseudomonas aeruginosa, Pseudomonas aeruginosa TKU002 [Wang 2006]
- WY 2-2; Cutaneotrichosporon cutaneum, Cutaneotrichosporon cutaneum WY 2-2 [Itoh 1981]
- a spontaneous mutant of strain JMP 134, expressing the enzymes 2,4-D monooxygenase, chlorophenol hydroxylase, catechol 1,2-dioxygenase, dichloromuconate cycloisomerase, dienelactone hydrolase, and maleylacetate reductase constitutively; Cupriavidus necator, Cupriavidus necator JMP 134-1 [Pieper 1993]
- biovar viceae USDA 2370; Rhizobium leguminosarum [Chen 1990]
- gene catA; Acinetobacter sp., Acinetobacter sp. DS002 [Pandeeti 2011]
- isolated from contaminated soil near Hangzhou Iron & Steel Group in China; Citrobacter sp., Citrobacter sp. SA01 [Li 2012]
- mt-2, ATCC 23973, TN2100; Pseudomonas putida [Nakai 1988]
- opacus, 2CP; Rhodococcus erythropolis [Solyanikova 1999]
- strain ATCC 19213; Priestia megaterium [Bouknight 1975]
- strain DSM 437, isozymes 1-3; Pseudomonas putida [Sanakis 2003]
- strains 1290 and KT2440, gene catR; Pseudomonas putida [Leveau 2005]
- A0A346ARQ0; Burkholderia cepacia DF2 [Ngoc Thi 2020]
- A0A346ARQ0, A0A346ARQ5; Burkholderia cepacia [Ngoc Thi 2020]
- A0A346ARQ5; Burkholderia cepacia DF4 [Ngoc Thi 2020]
- A0A346DAQ1, A0A346DAQ2; Sphingobium scionense, Sphingobium scionense DSM 19371 [Muthu 2018]
- A0A481S4R2; Cupriavidus campinensis, Cupriavidus campinensis BJ71 [Han 2020]
- A0A6A9R3Z2 (i.e. Pseudomonas stutzeri); Stutzerimonas stutzeri, Stutzerimonas stutzeri GOM2 [Rodriguez-Salazar 2020]
- A7LBQ4 (strain isolated from the activated sludge samples of a sewage treatment plant at Bentwood Furniture Factory Jasienica, Poland, gene catA); Pseudomonas putida, Pseudomonas putida N6 [Guzik 2011]
- A7LBQ5; Stenotrophomonas maltophilia, Stenotrophomonas maltophilia KB2 [Guzik 2013a]
- A7LBQ5 (fagment); Stenotrophomonas maltophilia, Stenotrophomonas maltophilia KB2 [Guzik 2009]
- B3VZQ2; Sphingobium sp. YBL1 [Sun 2009]
- B3VZQ2, B3VZQ3; Sphingobium sp. [Sun 2009]
- B3VZQ4 (YBL3); Sphingobium sp. YBL3 [Sun 2009]
- BC-C23O (A6N2H5); Alicycliphilus sp. BC [Weelink 2008]
- BVK86_27610 (A0F0B5), BVK86_00525 (Q0VH42) (BVK86_27610 (A0F0B5): gene cat; encoded by the cat gene cluster, gene catA; BVK86_00525 (Q0VH42): gene salD; encoded by the cat gene cluster, gene catA); Pseudomonas reinekei [Camara 2007]
- catA (B5AS37) (CC-JG39); Gordonia alkanivorans CC-JG39 [Shen 2009]
- catA (B5AS37), catA (B5AS38) (catA (B5AS37): CC-JG39; catA (B5AS38): DSM 44369 and 44499); Gordonia alkanivorans [Shen 2009]
- catA (B5AS40) (CC-MJ-2a); Gordonia amicalis CC-MJ-2a [Shen 2009]
- catA (B5AS40), catA (B5AS41) (catA (B5AS40): CC-MJ-2a; catA (B5AS41): DSM 44461); Gordonia amicalis [Shen 2009]
- catA (B5AS42) (DSM 43247); Gordonia bronchialis [Shen 2009]
- catA (B5AS43) (DSM 44462); Gordonia desulfuricans [Shen 2009]
- catA (B5AS44) (DSM 44015); Gordonia hydrophobica [Shen 2009]
- catA (B5AS45) (DSM 44568); Gordonia namibiensis [Shen 2009]
- catA (B5AS46) (DSM 44383); Gordonia rhizosphera [Shen 2009]
- catA (B5AS47), catA (B5AS48), catA (B5AS49) (catA (B5AS47): DSM 43197; catA (B5AS48): DSM 43248; catA (B5AS49): JCM 3199); Gordonia rubripertincta [Shen 2009]
- catA (B5AS49) (JCM 3199); Gordonia rubripertincta JCM 3199 [Shen 2009]
- catA (B5AS50) (DSM 43896); Gordonia sputi [Shen 2009]
- catA (B5AS51) (DSM 43249); Gordonia terrae [Shen 2009]
- catA (B5AS52) (DSM 44215); Gordonia westfalica [Shen 2009]
- catA (B5AS53); Rhodococcus erythropolis CC-BC11 [Shen 2009]
- catA (B5AS53), catA (B5AS54) (catA (B5AS54): strain DSM 43188); Rhodococcus erythropolis [Shen 2009]
- catA (B5AS55) (strain DSM 44343); Williamsia muralis [Shen 2009]
- catA (P07773); Acinetobacter sp. [Horsman 2005]
- catA (P07773) (used as a template for catechol 1,2-dioxygenase from Acinetobacter radioresistens strain S13); Acinetobacter baylyi ADP1 [Caglio 2009]
- catA (P95607); Rhodococcus opacus, Rhodococcus opacus 1CP [Matera 2010]
- catA (Q9F103); Acinetobacter radioresistens, Acinetobacter radioresistens LMG S13 [Micalella 2011]
- catA (Q9F103) (catechol 1,2-dioxygenase from Acinetobacter ADP1 is used as a template); Acinetobacter radioresistens, Acinetobacter radioresistens S13 [Caglio 2009]
- catA1 (Q8GAY6), catA2 (Q8GAZ6) (catA1 (Q8GAY6): cat1; catA2 (Q8GAZ6): cat2); Burkholderia sp., Burkholderia sp. TH2 [Suzuki 2002]
- clcA (O67987); Rhodococcus opacus, Rhodococcus opacus 1CP [Ferraroni 2004]
- clcA2 (Q8G9L3) (1CP); Rhodococcus opacus, Rhodococcus opacus 1CP [Ferraroni 2006]

Natural substrates and products:
- catechol 1,2-dioxygenase is induced by benzoate; Pseudomonas putida, Pseudomonas putida KT 2440 [Kim 2006]
- inducible on aniline, not on L-malate; Rhodococcus erythropolis, Frateuria sp., Frateuria sp. ANA-18, Rhodococcus erythropolis AN-13 [Matsumura 2004]
- inducible on benzamide, not on L-malate; Arthrobacter sp., Arthrobacter sp. BA-5-17 [Matsumura 2004]
- strain KB2 degrades 13 mM 3,4-dihydroxybenzoate, 10 mM benzoic acid and 12 mM phenol within 24 h of incubation; Stenotrophomonas maltophilia, Stenotrophomonas maltophilia KB2 [Guzik 2013b]
- synthesized constitutively. When the bacterium is incubated on a medium with D-glucose, L-malate, isoleucine, leucine, etc., it synthesizes more catechol 1,2-dioxygenase than that in cells grown on aniline; Rhodococcus sp. [Matsumura 2004]
- the enzyme is involved in degradation of 4-chlorobenzenesulfonic acid, 4CBSA, the major polar by-product of the chemical synthesis of 1,1,1-trichloro-2,2-bis-(4-chlorophenyl) ethane, DDT, overview, 4-chlorobenzenesulfonic acid catabolic pathway, overview; Pseudomonas aeruginosa [Blasco 2008]
- the enzyme is involved in the aerobic biodegradation of chloroaromatic compounds; Rhodococcus opacus, Rhodococcus opacus 1CP [Ferraroni 2004]
- 3,5-dichlorocatechol + O2 -> (2E,4E)-2,4-dichlorohexa-2,4-dienedioate (reaction catalyzed by catechol 1,2-dioxygenase type II); Cupriavidus necator, Cupriavidus necator JMP 134-1 [Pieper 1993]
- 3-chloro-5-methylcatechol + O2 -> 2-chloro-4-methylhexa-2,4-dienedioate (reaction catalyzed by catechol 1,2-dioxygenase type II); Cupriavidus necator, Cupriavidus necator JMP 134-1 [Pieper 1993]
- 4-methylcatechol + O2 -> (2Z,4Z)-3-methylhexa-2,4-dienedioate; Pseudomonas reinekei [Camara 2007]
- 4-methylcatechol + O2 -> 3-methyl-cis,cis-hexadienedioate; Pseudomonas reinekei [Camara 2007]
- 4-methylcatechol + O2 -> 3-methylhexa-2,4-dienedioate (reaction catalyzed by catechol 1,2-dioxygenase type I and type II); Cupriavidus necator, Cupriavidus necator JMP 134-1 [Pieper 1993]
- catechol + O2 -> cis,cis-muconate; Pseudomonas putida, Pseudomonas aeruginosa, Stenotrophomonas maltophilia, Stenotrophomonas maltophilia KB2, Acinetobacter radioresistens, Acinetobacter radioresistens S13, Citrobacter sp., Citrobacter sp. SA01, Acinetobacter sp., Acinetobacter sp. DS002, Pseudomonas putida N6, Rhodococcus ruber, Rhodococcus ruber OA1, Pseudomonas mendocina, Pseudomonas mendocina EGD-AQ5, Rhodococcus opacus, Rhodococcus opacus 1CP, Candida tropicalis, Candida tropicalis JH8, Stutzerimonas stutzeri, Stutzerimonas stutzeri GOM2, Burkholderia cepacia, Burkholderia cepacia DF2, Burkholderia cepacia DF4, Cupriavidus campinensis, Cupriavidus campinensis BJ71 [Sanakis 2003, Blasco 2008, Guzik 2013a, Caglio 2013, Li 2012, Pandeeti 2011, Guzik 2011, Guzik 2013b, Wang 2017, Ghosh 2017, Subbotina 2016, Long 2016, Rodriguez-Salazar 2020, Ngoc Thi 2020, Han 2020]
- catechol + O2 -> cis,cis-muconate (100% activity); Acinetobacter sp. Y64 [Lin 2015]
- catechol + O2 -> cis,cis-muconate (benzoate degadation pathway); Pseudomonas putida [Cao 2008]
- catechol + O2 -> cis,cis-muconate (both catechol dioxygenases, CatA1 and CatA2 are produced in benzoate-grown cells, CatA1 is undetectable when strain TH2 is grown on 2-chlorobenzoate or cis,cis-muconate. Production of CatA1 during growth on 2-chlorobenzoate or cis,cis-muconate is observed when cat2 genes are disrupted. The inducer of Cat1 is benzoate. cis,cis-Muconate or its metabolite acts as an inducer for CatA2. Genes are not indispensable for growth of strain TH2 on 2-chlorobenzoate, they are advantageous); Burkholderia sp., Burkholderia sp. TH2 [Suzuki 2002]
- catechol + O2 -> cis,cis-muconate (catechol 1,2-dioxygenase activity is induced eightfold in cultures grown on salicylate compared to cultures grown on glucose); Fusarium sp., Fusarium sp. BI [Dodge 2005]
- catechol + O2 -> cis,cis-muconate (catechol is an intermediate of the indole-3-acetic acid catabolic pathway, overview); Pseudomonas putida [Leveau 2005]
- catechol + O2 -> cis,cis-muconate (reaction catalyzed by catechol 1,2-dioxygenase type I); Cupriavidus necator, Cupriavidus necator JMP 134-1 [Pieper 1993]
- catechol + O2 -> cis,cis-muconate (the enzyme is involved in the biodegradation of benzothiazole); Rhodococcus pyridinivorans, Rhodococcus pyridinivorans PA [Haroune 2002]
- catechol + O2 -> cis,cis-muconate (the enzyme is involved in the catabolic pathway of L-tryptophan degradation, overview); Priestia megaterium [Bouknight 1975]

References:
[Hayaishi 1963] Hayaishi, O. Direct oxygenation by O2. Oxygenases (1963), The Enzymes, 2nd Ed (Boyer, P. D. , Lardy, H. , Myrbäck, K. , eds. ), 8, 353-371.
[Hayaishi 1957] Hayaishi, O.; Katagiri, M.; Rothberg, S. Studies on oxygenases: pyrocatechase (1957), J. Biol. Chem., 229, 905-920.
[Ninnekar 1981] Ninnekar, H.Z.; Vaidyanathan, C.S. Catechol 1,2-dioxygenase from Aspergillus niger (1981), J. Indian Inst. Sci., 63C, 131-136.
[Patel 1976] Patel, R.N.; Hou, C.T.; Felix, A.; Lillard, M.O. Catechol 1,2-dioxygenase from Acinetobacter calcoaceticus: purification and properties (1976), J. Bacteriol., 127, 536-544.
[Dorn 1978] Dorn, E.; Knackmuss, H.J. Chemical structure and biodegradability of halogenated aromatic compounds. Two catechol 1,2-dioxygenases from a 3-chlorobenzoate-grown pseudomonad (1978), Biochem. J., 174, 73-84.
[Nakai 1979] Nakai, C.; Kagamiyama, H.; Saeki, Y.; Nozaki, M. Nonidentical subunits of pyrocatechase from Pseudomonas arvilla C-1 (1979), Arch. Biochem. Biophys., 195, 12-22.
[Kojima 1967] Kojima, Y.; Fujisawa, H.; Nakazawa, T.; Kanetsuna, F.; Taniuchi H.; Nozaki, M.; Hayaishi, O. Studies on pyrocatechase. I. Purification and spectral properties (1967), J. Biol. Chem., 242, 3270-3278.
[Itoh 1981] Itoh, M. Characteristics of a new catechol 1,2-oxygenase from Trichosporon cutaneum WY 2-2 (1981), Agric. Biol. Chem., 45, 2787-2796.
[Walsh 1983] Walsh, T.A.; Ballou, D.P.; Mayer, R.; Que, L. Rapid reaction studies on the oxygenation reactions of catechol dioxygenase (1983), J. Biol. Chem., 258, 14422-14427.
[Aoki 1984a] Aoki, K.; Konohana, T.; Shinke, R.; Nishira, H. Purification and characterization of catechol 1,2-dioxygenase from aniline-assimilating Rhodococcus erythropolis AN-13 (1984), Agric. Biol. Chem., 48, 2087-2095.
[Aoki 1984b] Aoki, K.; Konohana, T.; Shinke, R.; Nishira, H. Two catechol 1,2-dioxygenases from aniline-assimilating bacterium, Frateuria species ANA-18 (1984), Agric. Biol. Chem., 48, 2097-2104.
[Chen 1985] Chen, Y.P.; Glenn, A.R.; Dilworth, M.J. Aromatic metabolism in Rhizobium trifolii: catechol 1,2-dioxygenase (1985), Arch. Microbiol., 141, 225-228.
[Pascal 1986] Pascal, R.A.; Huang, D.S. Reactions of 3-ethylcatechol and 3-(methylthio)catechol with catechol dioxygenases (1986), Arch. Biochem. Biophys., 248, 130-137.
[Krug 1986] Krug, M.; Straube, G. Degradation of phenolic compounds by the yeast Candida tropicalis HP 15. II. Some properties of the first two enzymes of the degradation pathway (1986), J. Basic Microbiol., 26, 271-281.
[Gomi 1988] Gomi, K.; Horiguchi, S. Purification and characterization of pyrocatechase from the catechol-assimilating yeast (1988), Agric. Biol. Chem., 52, 585-587.
[Nakai 1988] Nakai, C.; Nakazawa, T.; Nozaki, M. Purification and properties of catechol 1,2-dioxygenase (pyrocatechase) from Pseudomonas putida mt-2 in comparison with that from Pseudomonas arvilla C-1 (1988), Arch. Biochem. Biophys., 267, 701-713.
[Nakai 1980] Nakai, C.; Horiike, K.; Kuramitsu, S.; Kagamiyama, H.; Nozaki, M. Three isoenzymes of catechol 1,2-dioxygenase (pyrocatechase) alphaalpha, alphabeta, and betabeta from Pseudomonas arvilla C-1 (1980), J. Biol. Chem., 265, 660-665.
[Chen 1990] Chen, Y.P.; Lovell, C.R. Purification and properties of catechol 1,2-dioxygenase from Rhizobium leguminosarum biovar viceae USDA 2370 (1990), Appl. Environ. Microbiol., 56, 1971-1973.
[Smith 1990] Smith, M.R.; Ratledge, C.; Crook, S. Properties of cyanogen bromide-activated, agarose-immobilized catechol 1,2-dioxygenase from freeze-dried extracts of Nocardia sp. NCIB 10503 (1990), Enzyme Microb. Technol., 12, 945-949.
[Ngai 1990] Ngai, K.L.; Neidle, E.L.; Ornston, L.N. Catechol and chlorocatechol 1,2-dioxygenases (1990), Methods Enzymol., 188, 122-126.
[Neidle 1986] Neidle, E.L.; Ornston, L.N. Cloning and expression of Acinetobacter calcoaceticus catechol 1,2-dioxygenase structural gene catA in Escherichia coli (1986), J. Bacteriol., 168, 815-820.
[Nakagawa 1963] Nakagawa, H.; Inoue, H.; Takeda, Y. Characteristics of catechol oxygenase from Brevibacterium fuscum (1963), J. Biochem., 54, 65-74.
[Sauret-Ignazi 1996] Sauret-Ignazi, G.; Gagnon, J.; Beguin, C.; Barrelle, M.; Markowicz, J.; Pelmont, J.; Toussaint, A. Characterization of a chromosomally encoded catechol 1,2-dioxygenase (E.C. 1.13.11.1) from Alcaligenes eutrophus CH34 (1996), Arch. Microbiol., 166, 42-50.
[Briganti 1997] Briganti, F.; Pessione, E.; Giunta, C.; Scozzafava, A. Purification, biochemical properties and substrate specificity of a catechol 1,2-dioxygenase from a phenol degrading Acinetobacter radioresistens (1997), FEBS Lett., 416, 61-64.
[Ridder 1998] Ridder, L.; Briganti, F.; Boersma, M.G.; Boeren, S.; Vis, E.H.; Scozzafava, A.; Veeger, C.; Rietjens, I.M.C.M. Quantitative structure/activity relationship for the rate of conversion of C4-substituted catechols by catechol-1,2-dioxygenase from Pseudomonas putida (arvilla) C1 (1998), Eur. J. Biochem., 257, 92-100.
[Strachan 1998] Strachan, P.D.; Freer, A.A.; Fewson, C.A. Purification and characterization of catechol 1,2-dioxygenase from Rhodococcus rhodochrous NCIMB 13259 and cloning and sequencing of its catA gene (1998), Biochem. J., 333, 741-747.
[Murakami 1998] Murakami, S.; Wang, C.L.; Naito, A.; Shinke, R.; Aoki, K. Purification and characterization of four catechol 1,2-dioxygenase isoenzymes from the benzamide-assimilating bacterium Arthrobacter species BA-5-17 (1998), Microbiol. Res., 153, 163-171.
[Solyanikova 1999] Solyanikova, I.P.; Golovlev, E.L.; Lisnyak, O.V.; Golovleva, L.A. Isolation and characterization of catechol 1,2-dioxygenases from Rhodococcus rhodnii strain 135 and Rhodococcus rhodochrous strain 89: comparison with analogous enzymes of the ordinary and modified ortho-cleavage pathways (1999), Biochemistry (Moscow), 64, 824-831.
[Wang 2001] Wang, C.L.; Takenaka, S.; Murakami, S.; Aoki, K. Production of catechol from benzoate by the wild strain Ralstonia species Ba-0323 and characterization of its catechol 1,2-dioxygenase (2001), Biosci. Biotechnol. Biochem., 65, 1957-1964.
[Briganti 2000] Briganti, F.; Pessione, E.; Giunta, C.; Mazzoli, R.; Scozzafava, A. Purification and catalytic properties of two catechol 1,2-dioxygenase isozymes from benzoate-grown cells of Acinetobacter radioresistens (2000), J. Protein Chem., 19, 709-716.
[Earhart 1994] Earhart, C.A.; Hall, M.D.; Michaud-Soret, I.; Que, L.Jr.; Ohlendorf, D.H. Crystallization of catechol-1,2 dioxygenase from Pseudomonas arvilla C-1 (1994), J. Mol. Biol., 236, 377-378.
[Pieper 1993] Pieper, D.H.; Stadler-Fritzsche, K.; Engesser, K.H.; Knackmuss, H.J. Metabolism of 2-chloro-4-methylphenoxyacetate by Alcaligenes eutrophus JMP 134 (1993), Arch. Microbiol., 160, 169-178.
[Haroune 2002] Haroune, N.; Combourieu, B.; Besse, P.; Sancelme, M.; Reemtsma, T.; Kloepfer, A.; Diab, A.; Knapp, J.S.; Baumberg, S.; Delort, A.M. Benzothiazole degradation by Rhodococcus pyridinovorans strain PA: evidence of a catechol 1,2-dioxygenase activity (2002), Appl. Environ. Microbiol., 68, 6114-6120.
[Shen 2004] Shen, X.H.; Liu, Z.P.; Liu, S.J. Functional identification of the gene locus (ncg1231) and characterization of catechol 1,2-dioxygenase in Corynebacterium glutamicum (2004), Biotechnol. Lett., 26, 575-580.
[Yoshikawa 1993] Yoshikawa, N.; Ohta, K.; Mizuno, S.; Ohkishi, H. Production of cis,cis-muconic acid from benzoic acid (1993), BIOTECHNOL. BIOPROCESS ENG., 16, 131-147.
[Suzuki 2002] Suzuki, K.; Ichimura, A.; Ogawa, N.; Hasebe, A.; Miyashita, K. Differential expression of two catechol 1,2-dioxygenases in Burkholderia sp. strain TH2 (2002), J. Bacteriol., 184, 5714-5722.
[Ferraroni 2004] Ferraroni, M.; Solyanikova, I.P.; Kolomytseva, M.P.; Scozzafava, A.; Golovleva, L.; Briganti, F. Crystal Structure of 4-chlorocatechol 1,2-dioxygenase from the chlorophenol-utilizing Gram-positive Rhodococcus opacus 1CP (2004), J. Biol. Chem., 279, 27646-27655.
[Matsumura 2004] Matsumura, E.; Ooi, S.; Murakami, S.; Takenaka, S.; Aoki, K. Constitutive synthesis, purification, and characterization of catechol 1,2-dioxygenase from the aniline-assimilating bacterium Rhodococcus sp. AN-22 (2004), J. Biosci. Bioeng., 98, 71-76.
[Ahuatzi-Chacon 2004] Ahuatzi-Chacon, D.; Ordorica-Morales, G.; Ruiz-Ordaz, N.; Cristiani-Urbina, E.; Juarez-Ramirez, C.; Galindez-Mayer, J. Kinetic study of phenol hydroxylase and catechol 1,2-dioxygenase dioxygenase biosynthesis by Candida tropicalis cells grown on different phenolic substrates. (2004), World J. Microbiol. Biotechnol., 20, 695-702.
[Dodge 2005] Dodge, A.G.; Wackett, L.P. Metabolism of bismuth subsalicylate and intracellular accumulation of bismuth by Fusarium sp. strain BI (2005), Appl. Environ. Microbiol., 71, 876-882.
[Tsai 2007] Tsai, S.C.; Li, Y.K. Purification and characterization of a catechol 1,2-dioxygenase from a phenol degrading Candida albicans TL3 (2007), Arch. Microbiol., 187, 199-206.
[Earhart 2005] Earhart, C.A.; Vetting, M.W.; Gosu, R.; Michaud-Soret, I.; Que, L.; Ohlendorf, D.H. Structure of catechol 1,2-dioxygenase from Pseudomonas arvilla (2005), Biochem. Biophys. Res. Commun., 338, 198-205.
[Karigar 2006] Karigar, C.; Mahesh, A.; Nagenahalli, M.; Yun, D.J. Phenol degradation by immobilized cells of Arthrobacter citreus (2006), Biodegradation, 17, 47-55.
[Saxena 2005] Saxena, P.; Thakur, I.S. Purification and characterization of catechol 1,2-dioxygenase of Pseudomonas fluorescens for degradation of 4-chlorobenzoic acid (2005), Indian J. Biotechnol., 4, 134-138.
[Horsman 2005] Horsman, G.P.; Jirasek, A.; Vaillancourt, F.H.; Barbosa, C.J.; Jarzecki, A.A.; Xu, C.; Mekmouche, Y.; Spiro, T.G.; Lipscomb, J.D.; Blades, M.W.; Turner, R.F.; Eltis, L.D. Spectroscopic studies of the anaerobic enzyme-substrate complex of catechol 1,2-dioxygenase (2005), J. Am. Chem. Soc., 127, 16882-16891.
[Cha 2006] Cha, C. Catechol 1,2-dioxygenase from Rhodococcus rhodochrous N75 capable of metabolizing alkyl-substituted catechols (2006), J. Microbiol. Biotechnol., 16, 778-785.
[Ferraroni 2006] Ferraroni, M.; Kolomytseva, M.P.; Solyanikova, I.P.; Scozzafava, A.; Golovleva, L.A.; Briganti, F. Crystal structure of 3-chlorocatechol 1,2-dioxygenase key enzyme of a new modified ortho-pathway from the Gram-positive Rhodococcus opacus 1CP grown on 2-chlorophenol (2006), J. Mol. Biol., 360, 788-799.
[Liao 2006] Liao, Y.; Zhou, X.; Yu, J.; Cao, Y.; Li, X.; Kuai, B. The key role of chlorocatechol 1,2-dioxygenase in phytoremoval and degradation of catechol by transgenic Arabidopsis (2006), Plant Physiol., 142, 620-628.
[Wang 2006] Wang, C.; You, S.; Wang, S. Purification and characterization of a novel catechol 1,2-dioxygenase from Pseudomonas aeruginosa with benzoic acid as a carbon source (2006), Proc. Biochem., 41, 1594-1601.
[Kim 2006] Kim, Y.H.; Cho, K.; Yun, S.H.; Kim, J.Y.; Kwon, K.H.; Yoo, J.S.; Kim, S.I. Analysis of aromatic catabolic pathways in Pseudomonas putida KT 2440 using a combined proteomic approach: 2-DE/MS and cleavable isotope-coded affinity tag analysis (2006), Proteomics, 6, 1301-1318.
[Leveau 2005] Leveau, J.H.; Lindow, S.E. Utilization of the plant hormone indole-3-acetic acid for growth by Pseudomonas putida strain 1290 (2005), Appl. Environ. Microbiol., 71, 2365-2371.
[Sanakis 2003] Sanakis, Y.; Mamma, D.; Christakopoulos, P.; Stamatis, H. Catechol 1,2-dioxygenase from Pseudomonas putida in organic media - an electron paramagnetic resonance study (2003), Int. J. Biol. Macromol., 33, 101-106.
[Bouknight 1975] Bouknight, R.R.; Sadoff, H.L. Tryptophan catabolism in Bacillus megaterium (1975), J. Bacteriol., 121, 70-76.
[Camara 2007] Camara, B.; Bielecki, P.; Kaminski, F.; dos Santos, V.M.; Plumeier, I.; Nikodem, P.; Pieper, D.H. A gene cluster involved in degradation of substituted salicylates via ortho cleavage in Pseudomonas sp. strain MT1 encodes enzymes specifically adapted for transformation of 4-methylcatechol and 3-methylmuconate (2007), J. Bacteriol., 189, 1664-1674.
[Tancsics 2008] Tancsics, A.; Szoboszlay, S.; Kriszt, B.; Kukolya, J.; Baka, E.; Marialigeti, K.; Revesz, S. Applicability of the functional gene catechol 1,2-dioxygenase as a biomarker in the detection of BTEX-degrading Rhodococcus species (2008), J. Appl. Microbiol., 105, 1026-1033.
[Cao 2008] Cao, B.; Geng, A.; Loh, K.C. Induction of ortho- and meta-cleavage pathways in Pseudomonas in biodegradation of high benzoate concentration: MS identification of catabolic enzymes (2008), Appl. Microbiol. Biotechnol., 81, 99-107.
[Blasco 2008] Blasco, R.; Ramos, J.L.; Wittich, R.M. Pseudomonas aeruginosa strain RW41 mineralizes 4-chlorobenzenesulfonate, the major polar by-product from DDT manufacturing (2008), Environ. Microbiol., 10, 1591-1600.
[Weelink 2008] Weelink, S.A.; Tan, N.C.; ten Broeke, H.; van den Kieboom, C.; van Doesburg, W.; Langenhoff, A.A.; Gerritse, J.; Junca, H.; Stams, A.J. Isolation and characterization of Alicycliphilus denitrificans strain BC, which grows on benzene with chlorate as the electron acceptor (2008), Appl. Environ. Microbiol., 74, 6672-6681.
[Giedraityte 2009] Giedraityte, G.; Kalediene, L. Catechol 1,2-dioxygenase from alpha-naphthol degrading thermophilic Geobacillus sp. strain: Purification and properties (2009), Cent. Eur. J. Biol., 4, 68-73.
[Caglio 2009] Caglio, R.; Valetti, F.; Caposio, P.; Gribaudo, G.; Pessione, E.; Giunta, C. Fine-tuning of catalytic properties of catechol 1,2-dioxygenase by active site tailoring (2009), ChemBioChem, 10, 1015-1024.
[Di Nardo 2009] Di Nardo, G.; Roggero, C.; Campolongo, S.; Valetti, F.; Trotta, F.; Gilardi, G. Catalytic properties of catechol 1,2-dioxygenase from Acinetobacter radioresistens S13 immobilized on nanosponges (2009), Dalton Trans., 33, 6507-6512.
[Brivio 2009] Brivio, M.; Schlosrich, J.; Ahmad, M.; Tolond, C.; Bugg, T.D. Investigation of acid-base catalysis in the extradiol and intradiol catechol dioxygenase reactions using a broad specificity mutant enzyme and model chemistry (2009), Org. Biomol. Chem., 7, 1368-1373.
[Gou 2009] Gou, M.; Qu, Y.; Zhou, J.; Li, A.; Salah Uddin, M. Characterization of catechol 1,2-dioxygenase from cell extracts of Sphingomonas xenophaga QYY (2009), Sci. China, Ser. B, Chem. Life Sci. Earth Sci., 52, 615-620.
[Shen 2009] Shen, F.T.; Lin, J.L.; Huang, C.C.; Ho, Y.N.; Arun, A.B.; Young, L.S.; Young, C.C. Molecular detection and phylogenetic analysis of the catechol 1,2-dioxygenase gene from Gordonia spp (2009), Syst. Appl. Microbiol., 32, 291-300.
[Sun 2009] Sun, J.; Huang, X.; Chen, Q.; Liang, B.; Qiu, J.; Ali, S.; Li, S. Isolation and characterization of three Sphingobium sp. strains capable of degrading isoproturon and cloning of the catechol 1,2-dioxygenase gene from these strains (2009), World J. Microbiol. Biotechnol., 25, 259-268.
[Guzik 2009] Guzik, U.; Gren, I.; Wojcieszynska, D.; Labuzek, S. Isolation and characterization of a novel strain of stenotrophomonas maltophilia possessing various dioxygenases for monocyclic hydrocarbon degradation (2009), Braz. J. Microbiol., 40, 285-291.
[Micalella 2011] Micalella, C.; Martignon, S.; Bruno, S.; Pioselli, B.; Caglio, R.; Valetti, F.; Pessione, E.; Giunta, C.; Rizzi, M. X-ray crystallography, mass spectrometry and single crystal microspectrophotometry: A multidisciplinary characterization of catechol 1,2 dioxygenase (2011), Biochim. Biophys. Acta, 1814, 817-823.
[Matera 2010] Matera, I.; Ferraroni, M.; Kolomytseva, M.; Golovleva, L.; Scozzafava, A.; Briganti, F. Catechol 1,2-dioxygenase from the Gram-positive Rhodococcus opacus 1CP: Quantitative structure/activity relationship and the crystal structures of native enzyme and catechols adducts (2010), J. Struct. Biol., 170, 548-564.
[Guzik 2013a] Guzik, U.; Hupert-Kocurek, K.; Sitnik, M.; Wojcieszynska, D. High activity catechol 1,2-dioxygenase from Stenotrophomonas maltophilia strain KB2 as a useful tool in cis,cis-muconic acid production (2013), Antonie van Leeuwenhoek, 103, 1297-1307.
[Caglio 2013] Caglio, R.; Pessione, E.; Valetti, F.; Giunta, C.; Ghibaudi, E. An EPR, thermostability and pH-dependence study of wild-type and mutant forms of catechol 1,2-dioxygenase from Acinetobacter radioresistens S13 (2013), Biometals, 26, 75-84.
[Li 2012] Li, F.; Zhu, L. Effect of surfactant-induced cell surface modifications on electron transport system and catechol 1,2-dioxygenase activities and phenanthrene biodegradation by Citrobacter sp. SA01 (2012), Biores. Technol., 123, 42-48.
[Silva 2013] Silva, A.S.; Jacques, R.J.; Andreazza, R.; Bento, F.M.; Roesch, L.F.; Camargo, F.A. Properties of catechol 1,2-dioxygenase in the cell free extract and immobilized extract of Mycobacterium fortuitum (2013), Braz. J. Microbiol., 44, 291-297.
[Pandeeti 2011] Pandeeti, E.V.; Siddavattam, D. Purification and characterization of catechol 1,2-dioxygenase from Acinetobacter sp. DS002 and cloning, sequencing of partial catA gene (2011), Indian J. Microbiol., 51, 312-318.
[Guzik 2011] Guzik, U.; Gren, I.; Hupert-Kocurek, K.; Wojcieszynska, D. Catechol 1,2-dioxygenase from the new aromatic compounds - degrading Pseudomonas putida strain N6 (2011), Int. Biodeter. Biodegrad., 65, 504-512.
[Guzik 2013b] Guzik, U.; Hupert-Kocurek, K.; Sa?ek, K.; Wojcieszynska, D. Influence of metal ions on bioremediation activity of protocatechuate 3,4-dioxygenase from Stenotrophomonas maltophilia KB2 (2013), World J. Microbiol. Biotechnol., 29, 267-273.
[Wang 2017] Wang, Z.; Sun, Y.; Shi, Y.; Song, W.; Zhang, C. Cloning, expression and characterization of a mesophilic catechol 1,2-dioxygenase from Rhodococcus ruber OA1 (2017), Biotechnology, 16, 10-18 .
[Ghosh 2017] Ghosh, S.; Qureshi, A.; Purohit, H. Enhanced expression of catechol 1,2 dioxygenase gene in biofilm forming Pseudomonas mendocina EGD-AQ5 under increasing benzoate stress (2017), Int. Biodeter. Biodegrad., 118, 57-65 .
[Subbotina 2016] Subbotina, N.; Kolomytseva, M.; Baskunov, B.; Golovlev, L. Catechol 1,2-dioxygenase induced in Rhodococcus opacus strain 1CP cultured in the presence of 3-hydroxybenzoate (2016), Microbiology (Russian Federation), 85, 638-641 .
[Long 2016] Long, Y.; Yang, S.; Xie, Z.; Cheng, L. Cloning, expression, and characterization of catechol 1,2-dioxygenase from a phenol-degrading Candida tropicalis JH8 strain (2016), Prep. Biochem. Biotechnol., 46, 673-678 .
[Lin 2015] Lin, J.; Milase, R.N. Purification and characterization of catechol 1,2-dioxygenase from Acinetobacter sp. Y64 strain and Escherichia coli transformants (2015), Protein J., 34, 421-433 .
[Muthu 2018] Muthu, M.; Ophir, Y.; Macdonald, L.J.; Vaidya, A.; Lloyd-Jones, G. Versatile catechol dioxygenases in Sphingobium scionense WP01T (2018), Antonie van Leeuwenhoek, 111, 2293-2301 .
[Aravind 2021] Aravind, M.K.; Varalakshmi, P.; John, S.A.; Ashokkumar, B. Catechol 1,2-dioxygenase from Paracoccus sp. MKU1-A greener and cleaner bio-machinery for cis,cis-muconic acid production by recombinant Escherichia coli (2021), Front. Bioeng. Biotechnol., 9, 703399 .
[Rodriguez-Salazar 2020] Rodriguez-Salazar, J.; Almeida-Juarez, A.G.; Ornelas-Ocampo, K.; Millan-Lopez, S.; Raga-Carbajal, E.; Rodriguez-Mejia, J.L.; Muriel-Millan, L.F.; Godoy-Lozano, E.E.; Rivera-Gomez, N.; Rudino-Pinera, E.; Pardo-Lopez, L. Characterization of a novel functional trimeric catechol 1,2-dioxygenase from a Pseudomonas stutzeri isolated from the gulf of Mexico (2020), Front. Microbiol., 11, 1100 .
[Ngoc Thi 2020] Ngoc Thi, T.V.; Hoang Sinh, D.D.; Ha Thanh, L.T.; Huy, N.D.; Tue, N.H.; Shintani, M.; Kimbara, K.; Loc, N.H. Cloning, expression and characterization of catechol 1,2-dioxygenase from Burkholderia cepacia (2020), J. Gen. Appl. Microbiol., 66, 188-194 .
[Han 2020] Han, L.; Chen, S.; Zhou, J. Expression and cloning of catA encoding a catechol 1,2-dioxygenase from the 2,4-D-degrading strain Cupriavidus campinensis BJ71 (2020), Prep. Biochem. Biotechnol., 50, 486-493 .